Cebpz: innate immunity interactions
Curated in InnateDB. Organism: Mus musculus.

Cebpz interacts with Cebpb (physical association). coimmunoprecipitation, B cell, B-lymphoma cell line, PMID 19782405
Cebpz interacts with Sufu (physical association). two hybrid, PMID 14611647
Eed interacts with Cebpz (physical association). coimmunoprecipitation, stem cell, embryo, PMID 24457600; affinity chromatography technology, PMID 24457600